Type: protein
Organism: Homo sapiens

Targets:
- [this protein] up-regulates Apoptosis (phenotype) (indirect). PMID 19820693
- [this protein] up-regulates Neurogenesis (phenotype) (indirect). PMID 19427855, PMID 25420914
- [this protein] up-regulates Neuron_maturation (phenotype) (indirect). PMID 17532643
- [this protein] up-regulates the activity of DEAF1 by binding. PMID 29636529
- [this protein] up-regulates the activity of DNMT1 by binding. PMID 12473678
- [this protein] up-regulates the activity of NEMF by binding. PMID 21070191
- [this protein] up-regulates the activity of PRPF3 by binding. PMID 21070191
- [this protein] up-regulates the activity of TET1 by binding. PMID 28594324
- [this protein] up-regulates the activity of YBX1 by binding. PMID 16251272
- [this protein] is a component of [this protein]/SIN3A/HDAC complex (complex). PMID 9620804
- [this protein] increases the expression of CREB1 by post transcriptional regulation. PMID 18511691
- [this protein] increases the expression of GAMT by post transcriptional regulation. PMID 18511691
- [this protein] increases the expression of GPRIN1 by post transcriptional regulation. PMID 18511691
- [this protein] increases the expression of OPRK1 by post transcriptional regulation. PMID 18511691
- [this protein] increases the expression of SST by post transcriptional regulation. PMID 18511691
- [this protein] increases the expression of miR-199a (microRNA) by post transcriptional regulation. PMID 24708856
- [this protein] represses the expression of MET by post transcriptional regulation. PMID 24150225
- [this protein] represses the expression of ABCB1 by transcriptional regulation (indirect). PMID 11865062
- [this protein] represses the expression of ALOX5 by transcriptional regulation (indirect). PMID 19781662
- [this protein] represses the expression of AMPA (protein family) by transcriptional regulation. PMID 22262897
- [this protein] represses the expression of BDNF by transcriptional regulation. PMID 18599437, PMID 14593183
- [this protein] represses the expression of CCND1 by transcriptional regulation (indirect). PMID 15870696
- [this protein] represses the expression of CRH by transcriptional regulation. PMID 17108082
- [this protein] represses the expression of DLL1 by transcriptional regulation. PMID 25420914
- [this protein] represses the expression of DLX5 by transcriptional regulation (indirect). PMID 19195802
- [this protein] represses the expression of ESR1 by transcriptional regulation (indirect). PMID 23242655, PMID 15870696
- [this protein] represses the expression of FKBP5 by transcriptional regulation. PMID 16002417
- [this protein] represses the expression of GAD1 by transcriptional regulation (indirect). PMID 19029285
- [this protein] represses the expression of GRIA2 by transcriptional regulation. PMID 22262897
- [this protein] represses the expression of GRIN2B by transcriptional regulation. PMID 18952054
- [this protein] represses the expression of IGFBP3 by transcriptional regulation (indirect). PMID 17278996
- [this protein] represses the expression of MEF2C by transcriptional regulation. PMID 18511691
- [this protein] represses the expression of MGMT by transcriptional regulation (indirect). PMID 15657354
- [this protein] represses the expression of NOTCH1 by transcriptional regulation. PMID 25420914
- [this protein] represses the expression of PTPN1 by transcriptional regulation. PMID 26214522
- [this protein] represses the expression of RBFOX1 by transcriptional regulation. PMID 18511691
- [this protein] represses the expression of RELN by transcriptional regulation (indirect). PMID 19029285
- [this protein] represses the expression of SGK1 by transcriptional regulation. PMID 16002417
- [this protein] represses the expression of TFF1 by transcriptional regulation (indirect). PMID 15870696

Regulator: MECP2
Identifier: P51608
Protein name: Methyl-CpG-binding protein 2